aerobic respiration I (cytochrome c) in an organism that the file does not name
Subsystem of OptFlux repository model iMF721, a genome-scale metabolic model of an organism that the file does not name. It holds 2 reactions and 5 genes.
The model file names no subsystems; reactions are grouped by the subsystem or pathway that their identifiers have in BiGG, VMH, KEGG or MetaCyc, so a group may be only a fragment of its pathway.

1. NADH dehydrogenase (ubiquinone-8 ), EC 1.6.5.2, 1.6.5.3, 1.6.5.9
   NADH + H+ + Ubiquinone-8 => NAD + Ubiquinol-8  (cytosol)
   Genes: PSHAb0118

2. succinate dehydrogenase (irreversible), EC 1.3.99.1
   Succinate + Ubiquinone-8 <=> Fumarate + Ubiquinol-8  (cytosol)
   Genes: PSHAa1651 and PSHAa1650 and PSHAa1649 and PSHAa1648

Genes: PSHAb0118, PSHAa1651, PSHAa1650, PSHAa1649, PSHAa1648